A drug

Properties:
  Formula: C22H24F4NO2. Cl
  Exact mass: 445.1432
  Mol weight: 445.8781

Efficacy:
  Antipsychotic, Neuroleptic, Dopamine D2 receptor antagonist

Targets:
  DRD2

Pathways of the targets:
  Neuroactive ligand-receptor interaction (hsa04080)
  Dopaminergic synapse (hsa04728)

Interactions:
  Drug interaction

Class:
  Neuropsychiatric agent
  DG01940  Butyrophenone derivative
  DG01478  Dopamine antagonist
  DG01474  Dopamine D2-receptor antagonist

Name of this drug: Trifluperidol hydrochloride
KEGG drug D08637
Also called: Triperidol (TN)

Classification:
  Anatomical Therapeutic Chemical (ATC) classification > N NERVOUS SYSTEM > N05 PSYCHOLEPTICS > N05A ANTIPSYCHOTICS > N05AD Butyrophenone derivatives > N05AD02 Trifluperidol
  Target-based classification of drugs > G Protein-coupled receptors > Rhodopsin family > Dopamine > DRD2

Comment:
  Butyrophenone derivative
  ATC code: N05AD02
  Chemical structure group: DG00886

Cross-references:
  CAS: 2062-77-3
  PubChem: 96025320
  ChEMBL: CHEMBL1257039
  LigandBox: D08637
  NIKKAJI: J300.700F
